secoisolariciresinol diglucoside
Homo sapiens, Comparative Toxicogenomics Database, MeSH C090142

Secoisolariciresinol diglucoside results in decreased expression of mRNA:
- BCL2, CD1, EGFR, IGF1R (PMID 19904759)

Secoisolariciresinol diglucoside results in decreased expression of protein:
- ALB, ERBB2, ESR1 (PMID 19904759)

Secoisolariciresinol diglucoside results in decreased phosphorylation of protein:
- ERBB2 (PMID 19904759)
